TCEAL3 (transcription elongation factor A (SII)-like 3)
Signalling relations curated in SPIKE. Organism: Homo sapiens.

- Upstream: ATR regulates (effect not stated) TCEAL3 by phosphorylation. Stokes et al (Comb Lab) [Stokes 2007, PMID 18077418]
- Upstream: ATM regulates (effect not stated) TCEAL3 by phosphorylation [Matsuoka 2007, PMID 17525332]